STAM (signal transducing adaptor molecule (SH3 domain and ITAM motif) 1)
Signalling relations curated in SPIKE. Organism: Homo sapiens.

Member of: STAM/STAM2 (family)
Upstream: JAK2 activates (+) STAM by phosphorylation [Takeshita 1997, PMID 9133424]
Upstream: JAK3 activates (+) STAM by phosphorylation [Takeshita 1997, PMID 9133424]
Interacts with: HGS (IP) [PMID 16189514, 16713569]; TP53BP2 (IP) [PMID 16713569]; FXR2 (IP) [PMID 16713569]; LCP2 [PMID 17235283]; UBC [PMID 12750381]; STAMBP (IP) [PMID 10383417, 16189514]; PPP1CA (IP) [PMID 15231748, 16189514]; TIMM8A (IP) [PMID 16189514]; JAK3 (IP) [PMID 9133424, 16189514]; JAK2 [PMID 9133424]